Organism: Homo sapiens
Source: CollecTRI2
Regulator class: candidate transcription cofactor
Content: signed links from curated resources and from text mining of abstracts (ExTRI2); counts in brackets are statements of an increase or a decrease

Targets with no sign in the literature, given a positive sign by the database's default rules (1):
- GLI1 (GLI family zinc finger 1): ExTRI2; PMID 18600476

Regulator: STK36 (serine/threonine kinase 36)
